Organism: Mus musculus

Ligands in cell-cell communication lists:
Il18 (Interleukin-18): listed by Cain 2020, ConnectomeDB2025, OmniPath ligrecextra, Skelly 2018; inferred from the human pair; PMID 15760905
Cd2 (T-cell surface antigen CD2): listed by Baccin 2020, ConnectomeDB2025; most lists have ligand and receptor the other way round; membrane ligand; curators' verdict: correct; PMID 12356317, 26794910
Cd244 (Natural killer cell receptor 2B4): listed by Baccin 2020; membrane ligand; curators' verdict: correct; PMID 21576698
Cd244a: listed by ConnectomeDB2025; PMID 9841922

Receptor: Cd48
Protein name: CD48 antigen